Regulon: GlnR regulon
Species: Lactobacillus rhamnosus GG
Database: RegPrecise 3
Biological process: Nitrogen assimilation
Effector: Phosphorylated NtrB, signal histidine kinase
Regulator family: MerR
Regulator locus tag: LGG_01697
Regulog: GlnR - Lactobacillaceae
Regulator type: Transcription factor
Regulation mode: repressor
Size: 6 genes in 4 operons
Method: comparative genomics reconstruction; positions are relative to the first gene's start codon

Regulated operons:
Operon ansB
  Site: TTGTTAGACTAGCTCACAT at -90 (score 5)
  ansB (LGG_02872): Aspartate ammonia-lyase (EC 4.3.1.1)
Operon glnP-glnQ
  Site: ATGTAAGAAAAGCTAACAT at -256 (score 6.1)
  glnP (LGG_02862): Glutamine ABC transporter, permease and substrate-binding protein
  glnQ (LGG_02861): Glutamine ABC transporter, ATP-binding protein
Operon nrgA
  Site: ATGTTATATAAGCTGACGT at -174 (score 5.4)
  nrgA (LGG_00633): Ammonium transporter
Operon glnR-glnA
  Site: ATGTAAGAAAACCTTACAT at -79 (score 6)
  glnR (LGG_01697): Nitrogen metabolism transcriptional regulator, MerR family
  glnA (LGG_01696): Glutamine synthetase type I (EC 6.3.1.2)
